3-oxo-1,1-diphenyltetrahydrooxazolo(3,4-a)pyrazine-7-carboxylic acid 4-fluorobenzylamide
Homo sapiens, Comparative Toxicogenomics Database, MeSH C529493

Interactions in context:
- 3-oxo-1,1-diphenyltetrahydrooxazolo(3,4-a)pyrazine-7-carboxylic acid 4-fluorobenzylamide binds to and results in decreased activity of NPSR1 protein (PMID 21466221)
